NPTX1 (neuronal pentraxin I)
Signalling relations curated in SPIKE. Organism: Homo sapiens.

Upstream: MIR210 inhibits (-) NPTX1 [Pulkkinen 2008, PMID 18539147]